RNF11: innate immunity interactions
Curated in InnateDB. Organism: Homo sapiens.

- RNF11 physically associates with SMURF2 (physical association). two hybrid, PMID 15231748